# (3R)-3-Hydroxypalmitoyl-[acyl-carrier protein]
KEGG compound C04633
Also called: (R)-3-Hydroxypalmitoyl-[acyl-carrier protein]; (3R)-3-Hydroxyhexadecanoyl-[acyl-carrier protein]; (R)-3-Hydroxyhexadecanoyl-[acyl-carrier protein]

[Properties]
- Formula: C16H31O2SR

[Reactions]
- (3R)-3-Hydroxypalmitoyl-[acyl-carrier protein] + NADP+ <=> 3-Oxohexadecanoyl-[acp] + NADPH + H+ (R04543, EC 1.1.1.100, 2.3.1.85)
- (3R)-3-Hydroxypalmitoyl-[acyl-carrier protein] <=> trans-Hexadec-2-enoyl-[acp] + H2O (R04544, EC 2.3.1.85, 2.3.1.86)

[Pathways]
- Fatty acid biosynthesis (map00061)
- Metabolic pathways (map01100)
- Fatty acid metabolism (map01212)

[Modules]
- Fatty acid biosynthesis, elongation (M00083)

[Comment]
- Generic compound in reaction hierarchy

[Cross-references]
- PubChem: 7222
